25 reactions in ModelSEED biochemistry, ordered through shared intermediates.

1. rxn01675 | dTTP:alpha-D-glucose-1-phosphate thymidylyltransferase | H+ + Glucose-1-phosphate + TTP <=> PPi + dTDPglucose | EC 2.7.7.24; dG'0 0.2 +/- 0.0 kcal/mol (openTECR)
2. rxn01997 | dTDPglucose 4,6-hydro-lyase | dTDPglucose => H2O + dTDP-4-oxo-6-deoxy-D-glucose | EC 4.2.1.46; dG'0 -9.4 +/- 0.8 kcal/mol (eQuilibrator)
3. rxn04290 | R06428 | dTDP-4-oxo-6-deoxy-D-glucose => H2O + dTDP 1-ester with (6R)-5,6-dihydro-4-hydroxy-6-methyl-5-oxo-2H-pyran | EC 4.2.1.-
4. rxn37170 | dTDP-(2R,6S)-6-hydroxy-2-methyl-3-oxo-3,6-dihydro-2H-pyran-4-olate 3-ketoreductase (dTDP-4-dehydro-2,6-dideoxy-alpha-D-allose-forming) | NADP + dTDP-4-dehydro-2,6-dideoxy-alpha-D-allose <=> NADPH + H+ + dTDP 1-ester with (6R)-5,6-dihydro-4-hydroxy-6-methyl-5-oxo-2H-pyran | EC 1.17.1.-; dG'0 2.2 +/- 0.4 kcal/mol (eQuilibrator)
5. rxn37171 | dTDP-(2R,6S)-6-hydroxy-2-methyl-3-oxo-3,6-dihydro-2H-pyran-4-olate 3-ketoreductase (dTDP-4-dehydro-2,6-dideoxy-alpha-D-allose-forming) | NAD + dTDP-4-dehydro-2,6-dideoxy-alpha-D-allose <=> NADH + H+ + dTDP 1-ester with (6R)-5,6-dihydro-4-hydroxy-6-methyl-5-oxo-2H-pyran | EC 1.17.1.-; dG'0 2.2 +/- 0.4 kcal/mol (eQuilibrator)
6. rxn01999 | dTDP-4-amino-4,6-dideoxy-D-glucose:2-oxoglutarate aminotransferase | 2-Oxoglutarate + dTDP-4-amino-4,6-dideoxy-D-glucose <=> L-Glutamate + dTDP-4-oxo-6-deoxy-D-glucose | EC 2.6.1.33; dG'0 -0.4 +/- 0.0 kcal/mol (openTECR)
7. rxn23168 | dTDP-3-oxo-3,4,6-trideoxy-alpha-D-glucopyranose transaminase | 2-Oxoglutarate + dTDP-3-amino-3,4,6-trideoxy-alpha-D-glucopyranose <=> L-Glutamate + dTDP-3-oxo-3,4,6-trideoxy-alpha-D-glucopyranose | EC 2.6.1.-, 2.6.1.106; dG'0 -6.7 +/- 0.6 kcal/mol (eQuilibrator)
8. rxn14196 | propanoyl-CoA:(2S)-methylmalonyl-CoA malonyltransferase (cyclizing) | 6 NADPH + 12 H+ + Propionyl-CoA + 6 Methylmalonyl-CoA => H2O + 6 NADP + 7 CoA + 6 CO2 + 6-Deoxyerythronolide B | EC 2.3.1.94
9. rxn23248 | 6-deoxyerythronolide B monooxygenase | NADPH + O2 + H+ + 6-Deoxyerythronolide B => H2O + NADP + Erythronolide B | EC 1.14.13.-, 1.14.13.188
10. rxn03819 | dTDP-L-mycarose:erythronolide-B 3-O-alpha-mycarosyltransferase | H+ + dTDP + 3-O-Mycarosylerythronolide B <=> dTDP-beta-L-mycarose + Erythronolide B | EC 2.4.1.-, 2.4.1.328; dG'0 4.0 +/- 0.7 kcal/mol (eQuilibrator)
11. rxn23258 | dTDP-4-dehydro-3-methyl-2,6-dideoxy-alpha-L-galactose 4-ketoreductase | NADP + dTDP-beta-L-mycarose <=> NADPH + H+ + dTDP-(2S,4R,6S)-4,6-dihydroxy-2,4-dimethyloxan-3-one | EC 1.1.1.-; dG'0 2.2 +/- 0.4 kcal/mol (eQuilibrator)
12. rxn23265 | dTDP-4-dehydro-3-C-methyl-2,6-dideoxy-alpha-L-allose 5-epimerase | dTDP-(2R,4R,6S)-4,6-dihydroxy-2,4-dimethyloxan-3-one <=> dTDP-(2S,4R,6S)-4,6-dihydroxy-2,4-dimethyloxan-3-one | EC 5.1.3.-; dG'0 0.0 +/- 0.0 kcal/mol (eQuilibrator)
13. rxn14350 | propanoyl-CoA:(2S)-methylmalonyl-CoA malonyltransferase (cyclizing) | 6 NADPH + 12 H+ + Propionyl-CoA + 6 D-methylmalonyl-CoA => H2O + 6 NADP + 7 CoA + 6 CO2 + 6-Deoxyerythronolide B | EC 2.3.1.94
14. rxn48550 | unnamed reaction | O2 + 2 H+ + 6-Deoxyerythronolide B + 2 Reduced-ferredoxins <=> H2O + Erythronolide B + 2 Oxidized-ferredoxins | EC 1.14.15.35
15. rxn23167 | S-adenosyl-L-methionine:dTDP-3-amino-3,4,6-trideoxy-alpha-D-glucopyranose 3-N,N-dimethyltransferase | 2 S-Adenosyl-L-methionine + dTDP-3-amino-3,4,6-trideoxy-alpha-D-glucopyranose <=> 2 S-Adenosyl-homocysteine + 2 H+ + dTDP-alpha-D-desosamine | EC 2.1.1.234
16. rxn03820 | dTDP-D-desosamine:3-O-mycarosylerythronolide-B 5-O-beta-D-desosaminyltransferase | 3-O-Mycarosylerythronolide B + dTDP-alpha-D-desosamine <=> H+ + dTDP + Erythromycin D | EC 2.4.1.278; dG'0 -4.8 +/- 0.7 kcal/mol (eQuilibrator)
17. rxn39504 | erythromycin-D,NADPH:oxygen oxidoreductase (12-hydroxylating) | NADPH + O2 + H+ + Erythromycin D => H2O + NADP + Erythromycin C | EC 1.14.13.154
18. rxn03811 | erythromycin-D,NADPH:oxygen oxidoreductase (12-hydroxylating) | Erythromycin C <=> Erythromycin D | EC 1.14.13.154
19. rxn23169 | DesII | S-Adenosyl-L-methionine + dTDP-4-amino-4,6-dideoxy-D-glucose + Donor-H2 <=> NH3 + L-Methionine + H+ + 5'-Deoxyadenosine + Acceptor + dTDP-3-oxo-3,4,6-trideoxy-alpha-D-glucopyranose | EC 4.3.1.-, 4.3.1.30
20. rxn23261 | dTDP-(2R,6S)-6-hydroxy-2-methyl-3-oxo-3,6-dihydro-2H-pyran-4-olate 3-ketoreductase (dTDP-4-dehydro-2,6-dideoxy-alpha-D-allose-forming) | dTDP-4-dehydro-2,6-dideoxy-alpha-D-allose + NAD-P-OR-NOP <=> H+ + dTDP 1-ester with (6R)-5,6-dihydro-4-hydroxy-6-methyl-5-oxo-2H-pyran + NADH-P-OR-NOP | EC 1.17.1.-
21. rxn23264 | dTDP-4-dehydro-2,6-dideoxy-alpha-D-allose 3-C-methyltransferase | S-Adenosyl-L-methionine + dTDP-4-dehydro-2,6-dideoxy-alpha-D-allose <=> S-Adenosyl-homocysteine + H+ + dTDP-(2R,4R,6S)-4,6-dihydroxy-2,4-dimethyloxan-3-one | EC 2.1.1.-
22. rxn03809 | S-adenosyl-L-methionine:erythromycin-C 3''-O-methyltransferase | S-Adenosyl-homocysteine + H+ + Abomacetin <=> S-Adenosyl-L-methionine + Erythromycin C | EC 2.1.1.254
23. rxn03810 | erythromycin-B,NADPH:oxygen oxidoreductase (12-hydroxylating) | Abomacetin <=> Erythromycin B | EC 1.14.13.154
24. rxn03821 | S-adenosyl-L-methionine:erythromycin-D 3''-O-methyltransferase | S-Adenosyl-homocysteine + H+ + Erythromycin B <=> S-Adenosyl-L-methionine + Erythromycin D | EC 2.1.1.254
25. rxn39503 | erythromycin-B,NADPH:oxygen oxidoreductase (12-hydroxylating) | NADPH + O2 + H+ + Erythromycin B => H2O + NADP + Abomacetin

The MetaCyc pathway above is superpathway of erythromycin biosynthesis.
Classes: Macrolide Antibiotic Biosynthesis; Antibiotic Biosynthesis; Secondary Metabolite Biosynthesis
Contains: dTDP-D-desosamine biosynthesis; dTDP-L-mycarose biosynthesis; dTDP-L-rhamnose biosynthesis; erythromycin A biosynthesis; erythromycin D biosynthesis; superpathway of erythromycin biosynthesis (without sugar biosynthesis)